Curated chemical-gene interactions, Comparative Toxicogenomics Database
Organism: Rattus norvegicus

Effects on cell and tissue processes:
- 3-(4-Amino-5-cyclopropylpyrimidine-2-yl)-1-(2-fluorobenzyl)-1H-pyrazolo(3,4-b)pyridine promotes the reaction [the compound inhibits the reaction [Phenylephrine results in increased positive regulation of vasoconstriction]], in Aorta (PMID 22171090)
- the compound inhibits the reaction [Phenylephrine results in increased positive regulation of vasoconstriction], in Aorta (PMID 22171090)

Compound: dicyanocobinamide (MeSH C513735)
